LYN
Mus musculus, iPTMnet

Note: the organism is that of the substrates

Substrates (phosphorylation sites) (10):
- Pirb (paired Ig-like receptor B): Y794 (UniProt); Y824 (UniProt); PMID 10327049
- Lpxn (leupaxin): Y72 (UniProt); PMID 17640867
- Scimp (SLP adaptor and CSK interacting membrane protein): Y96 (UniProt); PMID 28098138
- Trpv4 (transient receptor potential cation channel, subfamily V, member 4): Y253 (UniProt); PMID 12538589
- Tec (tec protein tyrosine kinase): Y518 (UniProt); PMID 17947660
- Btk (Bruton agammaglobulinemia tyrosine kinase): Y551 (UniProt); PMID 17947660
- Lime1 (Lck interacting transmembrane adaptor 1): Y242 (UniProt); Y261 (UniProt); PMID 14610044
- Cd72 (CD72 antigen): Y39 (UniProt); Y7 (UniProt); PMID 9590210
- Syk (spleen tyrosine kinase): Y317 (UniProt); PMID 12077122
- Clnk (cytokine-dependent hematopoietic cell linker): Y69 (UniProt); Y96 (UniProt); PMID 11463797
